ITGA6-ITGB4-LAMA5 complex

Organism: Homo sapiens

Subunits:
Integrin alpha-6 (ITGA6, UniProt P23229). Integrin alpha-6/beta-1 is a receptor for laminin on platelets. Integrin alpha-6/beta-4 is a receptor for laminin in epithelial cells and it plays a critical structural role in the hemidesmosome.
Integrin beta-4 (ITGB4, UniProt P16144). Integrin alpha-6/beta-4 is a receptor for laminin. Plays a critical structural role in the hemidesmosome of epithelial cells. Is required for the regulation of keratinocyte polarity and motility.
Laminin subunit alpha-5 (LAMA5, UniProt O15230). Binding to cells via a high affinity receptor, laminin is thought to mediate the attachment, migration and organization of cells into tissues during embryonic development by interacting with other extracellular matrix components.